Organism: Methanosarcina barkeri (strain Fusaro / DSM 804)

Sub-pathway: (S)-tetrahydrodipicolinate from L-aspartate
Step 3 of 4: 4-hydroxy-tetrahydrodipicolinate synthase, gene dapA (Mbar_A1150), UniProt Q46DC4, EC 4.3.3.7
  L-aspartate 4-semialdehyde + pyruvate = (2S,4S)-4-hydroxy-2,3,4,5-tetrahydrodipicolinate + H2O + H(+) [RHEA:34171]
  Location: Cytoplasm
  Evidence for the pathway: by sequence model
Step 4 of 4: 4-hydroxy-tetrahydrodipicolinate reductase, gene dapB (Mbar_A1151), UniProt Q46DC3, EC 1.17.1.8
  (S)-2,3,4,5-tetrahydrodipicolinate + NAD(+) + H2O = (2S,4S)-4-hydroxy-2,3,4,5-tetrahydrodipicolinate + NADH + H(+) [RHEA:35323]
  (S)-2,3,4,5-tetrahydrodipicolinate + NADP(+) + H2O = (2S,4S)-4-hydroxy-2,3,4,5-tetrahydrodipicolinate + NADPH + H(+) [RHEA:35331]
  Location: Cytoplasm
  Evidence for the pathway: by sequence model

Pathway: L-lysine biosynthesis via DAP pathway (amino-acid biosynthesis) in Methanosarcina barkeri (strain Fusaro / DSM 804).
